# probable transcriptional regulator (PA4021)

Organism: Pseudomonas aeruginosa PAO1
Location: Cytoplasmic
General function: regulation of transcription, DNA-templated, signal transduction
Specific function: ATP binding, transcription factor binding, sequence-specific DNA binding, signal transducer activity, DNA binding

## Gene Ontology
Function: ATP binding; transcription factor binding; sequence-specific DNA binding; signal transducer activity; DNA binding
Process: regulation of transcription, DNA-templated; signal transduction